MNXR152191: murein crosslinking transpeptidase 1A:(A2pm->D-ala) (periplasm)

Reaction: 2 D-alanine + three disacharide linked murein units (pentapeptide crosslinked tetrapeptide (A2pm->D-ala) tetrapeptide corsslinked tetrapeptide (A2pm->D-ala)) (middle of chain) = 6 H(+) + a peptidoglycan trimer with pentapeptide stems (meso-diaminopimelate containing)
Mass and charge balanced.

The same reaction in each source database:
- ModelSEED rxn08889 (murein crosslinking transpeptidase 1A:(A2pm->D-ala) (periplasm); MCTP2App; murein crosslinking transpeptidase 1A:(A2pm->D-ala)): three linked disacharide pentapeptide murein units (uncrosslinked, middle of chain) = 2 D-Alanine + three disacharide linked murein units (pentapeptide crosslinked tetrapeptide (A2pm->D-ala) tetrapeptide corsslinked tetrapeptide (A2pm->D-ala)) (middle of chain)
